Pathway figure: Biomechanical stress stimulates the mechanosensitive molecules on the EPC surface, and then induces cytoskeleton rearrangement and activates series of downstream signaling pathway
Paper: Mechanoresponse of stem cells for vascular repair. Ge-Er Tian, et al. World J Stem Cells. 2019 Dec 26;11(12):1104-1114. PMC6904862, F3

Caption: Biomechanical stress stimulates the mechanosensitive molecules on the EPC surface, and then induces cytoskeleton rearrangement and activates series of downstream signaling pathway. The following cascades lead to change of gene expression, ultimately influencing the cell fundamental activities including cell proliferation, differentiation, recruitment, and motivation, depending upon the need of vessel repair. EPCs: Endothelial progenitor cells; ECs: Endothelial cells; SMCs: Smooth muscle cells. The black arrow points out the direction of stress.
